Organism: Cupriavidus taiwanensis
Source: RegPrecise 3
Regulator type: Transcription factor
Size: 2 genes in 1 operons
Method: comparative genomics reconstruction; positions are relative to the first gene's start codon

Regulated operons:
- oapT-oapD. Site: GCCTGTACGGTC-(11)-AACTGTACGGTA-(15)-GACTGTATATTT at -156 (score 14.2). Genes: oapT (RALTA_A0212): Omega-amino acid--pyruvate aminotransferase (EC 2.6.1.18), PLP dependent; oapD (RALTA_A0213): Predicted NAD-dependent succinate-semialdehyde dehydrogenase (EC 1.2.1.16).

Regulon: OapR regulon
Biological process: Gamma-aminobutyrate utilization
Regulator family: GntR/MocR
Regulator locus tag: RALTA_A0211
Regulog: OapR - Ralstonia
